ModelSEED model template for Gram-negative bacteria, version 7. Each reaction is followed by the functional roles that bring it into a model.

Geranylgeranyl diphosphate => PPi + H+ + Casbene (rxn01488; conditional)
Geranylgeranyl diphosphate <=> Copalyl diphosphate (rxn01490; conditional)
Copalyl diphosphate => PPi + H+ + ent-Kaurene (rxn03452; conditional)
NADPH + O2 + H+ + ent-Kaurene => H2O + NADP + Kaurenol (rxn04165; conditional)
NADPH + O2 + H+ + Kaurenol => 2 H2O + NADP + Kaurenal (rxn04166; conditional)
NADPH + O2 + Kaurenal => H2O + NADP + Kaurenic acid (rxn04167; conditional)
NADPH + O2 + H+ + Kaurenic acid => H2O + NADP + (-)-Kaur-16-en-7beta-ol-19-oic acid (rxn04168; conditional)
NADPH + O2 + H+ + (-)-Kaur-16-en-7beta-ol-19-oic acid => 2 H2O + NADP + Gibberellin A12 aldehyde (rxn04169; conditional)
NADPH + O2 + Gibberellin A12 aldehyde => H2O + NADP + Gibberellin A12 (rxn04171; conditional)
O2 + 2-Oxoglutarate + Gibberellin A12 => CO2 + Succinate + Gibberellin A15 open lactone (rxn04195; conditional)
O2 + 2-Oxoglutarate + Gibberellin A15 open lactone => H2O + CO2 + Succinate + Gibberellin A24 (rxn04196; conditional)
O2 + 2-Oxoglutarate + Gibberellin A24 => CO2 + Succinate + Gibberellin A36 (rxn04208; gapfilling)
O2 + 2-Oxoglutarate + Gibberellin 20 => CO2 + Succinate + Gibberellin 1 (rxn02158; conditional)
O2 + 2-Oxoglutarate + Gibberellin 1 => CO2 + Succinate + Gibberellin A8 (rxn02157; conditional)
O2 + 2-Oxoglutarate + Gibberellin 20 => CO2 + Succinate + Gibberellin A29 (rxn02699; conditional)
O2 + 2-Oxoglutarate + Gibberellin A53 => CO2 + Succinate + Gibberellin A44 diacid (rxn03453; conditional)
O2 + 2-Oxoglutarate + Gibberellin A44 diacid => H2O + CO2 + Succinate + Gibberellin 19 (rxn02697; conditional)
Geranylgeranyl diphosphate => PPi + H+ + Taxa-4,11-diene (rxn04179; conditional)
Acetyl-CoA + Taxa-4(20),11(12)-dien-5alpha-ol => CoA + Taxa-4(20),11(12)-dien-5alpha-yl acetate (rxn04180; conditional)
NADPH + O2 + H+ + Taxa-4(20),11(12)-dien-5alpha-yl acetate => H2O + NADP + 5alpha-Acetoxytaxa-4(20),11(12)-dien-10beta-ol (rxn04182; conditional)
NADPH + O2 + H+ + Taxa-4(20),11(12)-dien-5alpha-ol => H2O + NADP + Taxa-4(20),11(12)-dien-5alpha,13alpha-diol (rxn04181; conditional)
Benzoyl-CoA + 10-Deacetyl-2-debenzoylbaccatin III => CoA + 10-Deacetylbaccatin III (rxn04183; conditional)
Acetyl-CoA + 10-Deacetylbaccatin III => CoA + Baccatin III (rxn04184; conditional)
Baccatin III + beta-Phenylalanoyl-CoA => CoA + H+ + 3'-N-Debenzoyl-2'-deoxytaxol (rxn12021; conditional)
Geranylgeranyl diphosphate <=> syn-Copalyl diphosphate (rxn04185; conditional)
O2 + 2-Oxoglutarate + Gibberellin A9 => CO2 + Succinate + Gibberellin A4 (rxn04209; conditional)
O2 + 2-Oxoglutarate + Gibberellin A4 => CO2 + Succinate + Gibberellin A34 (rxn04211; conditional)
O2 + 2-Oxoglutarate + Gibberellin A9 => CO2 + Succinate + Gibberellin A51 (rxn04210; conditional)
Gibberellin 20 <=> 2 H+ + Gibberellin A5 (rxn04219; conditional)
Benzoyl-CoA + 3'-N-Debenzoyltaxol => CoA + H+ + Paclitaxel (rxn12020; conditional)
H2O + Geranylgeranyl diphosphate => PPi + H+ + Geranylgeraniol (rxn14009; conditional)
NAD + 3beta-Hydroxy-9beta-pimara-7,15-diene-19,6beta-olide <=> NADH + H+ + Momilactone A (rxn14153; conditional)
NADP + 3beta-Hydroxy-9beta-pimara-7,15-diene-19,6beta-olide <=> NADPH + H+ + Momilactone A (rxn14239; conditional)
NADPH + O2 + H+ + (-)-Kaur-16-en-7beta-ol-19-oic acid => H2O + NADP + 6beta,7beta-Dihydroxykaurenoic acid (rxn04170; conditional)
Copalyl diphosphate => PPi + H+ + (+)-Sandaracopimaradiene (rxn04174; conditional)
Copalyl diphosphate => PPi + H+ + Abietadiene (rxn04175; conditional)
Copalyl diphosphate => PPi + H+ + Levopimaradiene (rxn04176; conditional)
Copalyl diphosphate => PPi + H+ + Neoabietadiene (rxn04177; conditional)
Copalyl diphosphate => PPi + H+ + Palustradiene (rxn04178; conditional)

The pathway above is Diterpenoid biosynthesis.